A biosynthetic gene cluster
Organism: Ascomycota sp. F53 (NCBI taxon 1168013)
Biosynthetic class: PKS
Locus: KT874412.1, positions 728000-762500
Annotation: completeness unknown, quality questionable.

Genes, in cluster order
AMJ52080.1 (2608 aa, - strand): lijA. predicted role: biosynthetic; domain order PKS_KS(Iterative-KS) - PKS_AT - PKS_DH - cMT - PKS_ER - PKS_KR - PKS_PP
AMJ52081.1 (284 aa, + strand): lijB
AMJ52082.1 (282 aa, - strand): lijC. predicted role: biosynthetic, additional; domain order PKS_KR
AMJ52083.1 (457 aa, + strand): lijD. predicted role: biosynthetic, additional; domains DAO
AMJ52084.1 (2687 aa, + strand): lijE. predicted role: biosynthetic; domain order SAT - PKS_KS(Iterative-KS) - PKS_AT - PP-binding - cMT - TD
AMJ52085.1 (546 aa, + strand): lijF
AMJ52086.1 (445 aa, - strand): lijG. predicted role: biosynthetic, additional; domains Aldedh
AMJ52087.1 (303 aa, + strand): lijH

References: PMID 32281262

This cluster makes lijiquinone (MIBiG BGC0002255).

Compounds
lijiquinone: SMILES CC[C@H](C)C(=O)C[C@]1(C)C(=O)C=C2C=C([C@H]3C(=O)C=CC[C@@H]3C)OC=C2C1=O; database ids npatlas:NPA032970